fructose 2,6-bisphosphate biosynthesis

Organisms with evidence: Arabidopsis thaliana, Homo sapiens, Saccharomyces cerevisiae
Source: PlantCyc 17.0

Identifier: PWY66-423
Pathway class: Metabolic Regulator Biosynthesis
Expected taxonomic range: Eukaryota
References: PMID 7574501, 10899575, 12379646, 11165514, 16839880

Summary:
General Background Fructose-2,6-bisphosphate is a potent allosteric regulator with dual simultaneous functions. It is an activator of phosphofructokinase and an inhibitor of fructose-1,6-bisphosphatase, the key rate-limiting enzymes of glycolysis and gluconeogenesis, respectively [PMID 1657152, 8393580, 7574501]. In plants β-D-fructose 2,6-bisphosphate is a key regulator of primary carbohydrate metabolism in photosynthetic tissues [PMID 10899575]. An increased concentration of intracellular β-D-fructose 2,6-bisphosphate increases glycolytic flux, while at low concentrations of the metabolite, there is a net increase in gluconeogenic flux [PMID 12379646]. The metabolic role of β-D-fructose 2,6-bisphosphate has great potential for therapeutic intervention in type II diabetes [PMID 11165514]. About this Pathway Mammals and plants have bifunctional 6-phosphofructo-2-kinase/fructose-2,6-bisphosphatases (PFK/FBPases) that catalyze both the synthesis and degradation of β-D-fructose 2,6-bisphosphate due to two independent catalytic domains in a single polypeptide chain. The kinase domain is localized within the amino-terminal part of the enzyme, and the bisphosphatase domain is in the carboxy-terminal region [PMID 16839880].TIGAR, a novel p53-inducible protein, only catalyzes the dephosphorylation of β-D-fructose 2,6-bisphosphate. In fungi two different enzymes catalyze the two functions. It has been suggested that the primary role of the enzyme is protection against oxidative stress [PMID 16839880]. It increases flux through gluconeogenesis, which increases the isomerization of β-D-fructofuranose 6-phosphate to D-glucopyranose 6-phosphate. The latter metabolite is diverted into the pentose phosphate pathway resulting in the generation of NADPH required for glutathione-peroxide redox reactions and glutathione-glutaredoxin redox reactions and production of glutathione, an important anti-oxidant.

Reactions in order:
1. H2O + β-D-fructose 2,6-bisphosphate => phosphate + β-D-fructofuranose 6-phosphate (EC 3.1.3.46; 3.1.3.46-RXN)
   enzyme: fructose-2,6-bisphosphate 2-phosphatase [Arabidopsis thaliana], encoded by AT1G07110
   follows step 2
2. β-D-fructofuranose 6-phosphate + ATP => H+ + β-D-fructose 2,6-bisphosphate + ADP (EC 2.7.1.105; 6-PHOSPHOFRUCTO-2-KINASE-RXN)
   no enzyme is linked to this step in the database

Genes (1): AT1G07110
